Subunit: EPHB2
Organism: Homo sapiens

Complexes listed under this subunit:
1. EPHB2 x8 [PDB; PDB:2qbx, PDB:1b4f]
2. EPHB2 x2, KLHDC2 x2 [PDB; PDB:8ebl]